MNXR191314: chlorophyllide-a,NADPH:oxygen 7(1)-oxidoreductase (hydroxylating)

Reaction: 7(1)-hydroxychlorophyllide a + NADP(+) + H2O = chlorophyllide a + H(+) + O2 + NADPH
Mass and charge balanced.
Compounds:
- 7(1)-hydroxychlorophyllide a (MNXM1107778; chebi:48396), C35H34MgN4O6, charge 0, SMILES C=CC1=C(C)/C2=C/C3=N/C(=C4\C5=C(C(=O)[C@@H]4C(=O)OC)C(C)=C4/C=C6\N=C(/C=C/1N2[Mg]N45)C(CO)=C6CC)[C@@H](CCC(=O)O)[C@@H]3C
- NADP(+) (MNXM5; chebi:58349), C21H25N7O17P3, charge -3, SMILES NC(=O)C1=CC=C[N+]([C@@H]2O[C@H](COP(=O)([O-])OP(=O)([O-])OC[C@H]3O[C@@H](N4C=NC5=C4N=CN=C5N)[C@H](OP(=O)([O-])[O-])[C@@H]3O)[C@@H](O)[C@H]2O)=C1
- H2O (WATER; mnx:WATER), H2O, charge 0, SMILES [H]O[H]
- chlorophyllide a (MNXM1108183; chebi:16900), C35H34MgN4O5, charge 0, SMILES C=CC1=C2C=C3C(C)=C(CC)C4=[N+]3[Mg-2]35N2C(=C1C)C=C1[C@@H](C)[C@H](CCC(=O)O)C(=[N+]13)C1=C2C(=C(C)C(=C4)N25)C(=O)[C@@H]1C(=O)OC
- H(+) (MNXM1; mnx:PROTON), H, charge 1, SMILES [H+]
- O2 (MNXM735438; chebi:15379), O2, charge 0, SMILES O=O
- NADPH (MNXM738702; chebi:57783), C21H26N7O17P3, charge -4, SMILES NC(=O)C1=CN([C@@H]2O[C@H](COP(=O)([O-])OP(=O)([O-])OC[C@H]3O[C@@H](N4C=NC5=C4N=CN=C5N)[C@H](OP(=O)([O-])[O-])[C@@H]3O)[C@@H](O)[C@H]2O)C=CC1
EC numbers: 1.13.12.14 (Transferred entry: 1.14.13.122); 1.14.13.122 (chlorophyllide a oxygenase)

The same reaction in each source database:
- KEGG R08203 (chlorophyllide-a,NADPH:oxygen 7(1)-oxidoreductase (hydroxylating)): Chlorophyllide + Oxygen + NADPH + H+ <=> 7(1)-Hydroxychlorophyllide a + H2O + NADP+
- ModelSEED rxn11737 (chlorophyllide-a,NADPH:oxygen 7(1)-oxidoreductase (hydroxylating); CAO; R08203; chlorophyll-b synthase; chlorophyllide a oxygenase; chlorophyllide-a monooxygenase; chlorophyllide-a:oxygen 71-oxidoreductase): NADPH + O2 + H+ + Chlorophyllide = H2O + NADP + 7-Hydroxychlorophyllide a
- ModelSEED rxn24367 (chlorophyll-b synthase; CAO; RXN-7676.d; chlorophyllide a oxygenase; chlorophyllide-a monooxygenase; chlorophyllide-a,NADPH:oxygen 7(1)-oxidoreductase (hydroxylating); chlorophyllide-a:oxygen 71-oxidoreductase): NADPH + O2 + H+ + Chlorophyllide = H2O + NADP + 7-Hydroxychlorophyllide a
